GTP + Oxaloacetic acid = GDP + Phosphoenol-pyruvic acid + CO2 ( Citrate cycle )

Organism: Homo sapiens
Source: INOH (Pathway Commons 12) MI0022084

Steps:

1. Lyase process
Equation: GTP + Oxaloacetic acid <=> GDP + Phosphoenol-pyruvic acid + CO2
Compartment: cell
Enzyme or catalyst: PCK2 | PCK1
Follows, from another pathway: ATP + CoA + Citric acid = ADP + Acetyl-CoA + Oxaloacetic acid + Orthophosphate ( Citrate cycle ); ATP + Pyruvic acid + CO2 + H2O = ADP + Oxaloacetic acid + Orthophosphate ( Citrate cycle ); NAD+ + (S)-Malic acid = NADH + Oxaloacetic acid ( Citrate cycle )

Participating genes (2): PCK1, PCK2